4-(Methylnitrosamino)-1-(3-pyridyl)-1-butanol + Oxygen + NADPH + H+ <=> 1-(Methylnitrosoamino)-4-(3-pyridinyl)-1,4-butanediol + H2O + NADP+
KEGG reaction R09424

Equation:
4-(Methylnitrosamino)-1-(3-pyridyl)-1-butanol + Oxygen + NADPH + H+ <=> 1-(Methylnitrosoamino)-4-(3-pyridinyl)-1,4-butanediol + H2O + NADP+

Compounds:
  H2O (C00001, H2O)
  NADPH (C00005, C21H30N7O17P3)
  NADP+ (C00006, C21H29N7O17P3)
  Oxygen (C00007, O2)
  H+ (C00080, H)
  4-(Methylnitrosamino)-1-(3-pyridyl)-1-butanol (C19574, C10H15N3O2)
  1-(Methylnitrosoamino)-4-(3-pyridinyl)-1,4-butanediol (C19577, C10H15N3O3)

Substrate-product pairs:
  NADPH / NADP+ (RC00001)
  4-(Methylnitrosamino)-1-(3-pyridyl)-1-butanol / 1-(Methylnitrosoamino)-4-(3-pyridinyl)-1,4-butanediol (RC02531)

Pathways:
  Metabolism of xenobiotics by cytochrome P450 (map00980)

Enzymes:
  unspecific monooxygenase (EC 1.14.14.1)
  (EC 1.14.14.-)

Orthologs:
  cytochrome P450 family 2 subfamily A6 (CYP2A6, K17683): human CYP2A6, CYP2A7
  cytochrome P450 family 2 subfamily A13 (CYP2A13, K17685): human CYP2A13

Comment:
  CYP2A6, CYP2A13
